macir (ZFIN:ZDB-GENE-081022-94)
GO-CAM causal activity model. Organism: Danio rerio.

Annotated activities:
- macir acts causally upstream of or within Kupffer's vesicle development [PMID 22085962]
- macir acts causally upstream of or within negative regulation of macrophage chemotaxis [PMID 30659109]
- macir has no recorded molecular function [GO_REF:0000015]
- macir acts causally upstream of or within regulation of wound healing [PMID 30659109]